MNXR206796: reaction in the MetaNetX namespace

Reaction: PMF [side 1] + rosuvastatin-glucuronide [side 1] = PMF [side 2] + rosuvastatin-glucuronide [side 2]
Mass and charge balanced. Transport between compartments.
Compounds:
- PMF (MNXM01; mnx:PMF), H, charge 1, SMILES [H+]
- rosuvastatin-glucuronide (MNXM1583046; vmhM:rsvgluc), C56H70CaF2N6O24S2, charge 0, SMILES CC(C)C1=C(/C=C/C(O)CC(O)CC(=O)OC2OC(C(=O)[O-])C(O)C(O)C2O)C(C2=CC=C(F)C=C2)=NC(N(C)S(C)(=O)=O)=N1.CC(C)C1=C(C=CC(O)CC(O)CC(=O)OC2OC(C(=O)[O-])C(O)C(O)C2O)C(C2=CC=C(F)C=C2)=NC(N(C)S(C)(=O)=O)=N1.[Ca+2]

The same reaction in each source database:
- VMH RSVGLUCt2: h [extracellular] + rosuvastatin-glucuronide [extracellular] => h [cytosol] + rosuvastatin-glucuronide [cytosol]
- VMH RSVGLUCt2pp: h [periplasm] + rosuvastatin-glucuronide [periplasm] => h [cytosol] + rosuvastatin-glucuronide [cytosol]
